# DGK2 (Diacylglycerol kinase 2, Q9FFN7), Arabidopsis thaliana

Lipid metabolism enzyme curated in SwissLipids (SLP:000001675). Curated reactions: 2.

- ATP + 1-octadecanoyl-2-(5Z,8Z,11Z,14Z-eicosatetraenoyl)-sn-glycerol => H+ + ADP + 1-octadecanoyl-2-(5Z,8Z,11Z,14Z-eicosatetraenoyl)-sn-glycero-3-phosphate [RHEA:40324]
- 1,2-di-(9Z-octadecenoyl)-sn-glycerol + ATP => 1,2-di-(9Z-octadecenoyl)-sn-glycero-3-phosphate + ADP + H+ [RHEA:40328]